Possible Homo sapiens genes, matched automatically to the figure's text: HIF3A, BMP1, HIF1A, GDF7, TGFB2, GDF6, BMP15, BMP2, ARNT2, TGFB1, EPAS1, VEGFB, VEGFC, ARNT, BMP5, BMP6, BMP7, GDF2, GDF5, BMP10, GDF1, VEGFD, BMP8A, VEGFA, BMPR2, PGF, TGFB3, BMP3, BMP4, TGFBR1, GDF3, TGFBR2, BMP8B

Caption: TGF-β–dependent regulation of VEGF release in glioblastoma. Proposed model for the regulation of VEGF by TGF-β (straight arrows) and HIF (dotted arrows). TGF-β released from cells of the tumor microenvironment (eg, endothelial, immune, and microglial cells) signals via TGF-βRII and ALK-5 leading to phosphorylation of SMAD2, SMAD3, and SMAD1/5/8 and increased VEGF release. BMP-dependent pSMAD1/5/8 signaling (dashed arrows) destabilizes HIF and thereby indirectly reduces VEGF. TGF-β–dependent SMAD1/5/8 signaling requires, beyond TGF-βRII, a non-ALK-5-type-I-receptor (TGF-β-RI-x). Overall, VEGF release is modulated in a cell-specific and context-dependent manner, with a predominance of either hypoxia-, TGF-β–, or BMP-driven signaling for ZH-161 GICs exhibiting low endogenous TGF-β levels but stable endogenous HIF-1α, VEGF release is highly resistant to TGF-β pathway inhibition at baseline conditions but is sensitive when TGF-β is abundant. In contrast, LN-308 cells, characterized by high endogenous TGF-β and pSMAD2/3 levels, are highly sensitive for TGF-β pathway inhibition via ALK-5 and SMAD2/3 but not for inhibition of SMAD5 at baseline. In U87MG cells, the duality of pSMAD1/5/8 signaling as driven both by TGF-β and BMPs becomes apparent. SMAD5 at baseline conditions with low endogenous TGF-β negatively regulates VEGF, probably via BMP-driven destabilization of HIF, but positively regulates VEGF when TGF-β is abundant.
Paper: Differential regulation of TGF-β–induced, ALK-5–mediated VEGF release by SMAD2/3 versus SMAD1/5/8 signaling in glioblastoma. Katharina Seystahl, et al. Neuro Oncol. 2015 Feb;17(2):254-265. PMC4288525, Fig. 5
Pathway figure: TGFB–dependent regulation of VEGF release in glioblastoma
